RAB3IL1 (RAB3A interacting protein (rabin3)-like 1)
Signalling relations curated in SPIKE. Organism: Homo sapiens.

Member of: GEFs (family)
Interacts with: RAB3IL1 (Y2H) [PMID 16189514]; RAB3IL1 (Y2H) [PMID 16189514]; RAB11A (IP) [PMID 16189514]; RAB3IP (IP) [PMID 16189514]; NUDT18 (Y2H) [PMID 16189514, 17145710]; RAB3A (IP) [PMID 16189514]